Ecdysone production and systemic release in response to dietary nutrient availability
Steroid hormones, dietary nutrients, and temporal progression of neurogenesis. Chhavi Sood, et al. Curr Opin Insect Sci. ;43:70-77. PMC8058227, F2

(A) Uptake of dietary nutrients (red) in response to animal feeding, results in release of Drosophila insulin like peptides (Dilps) from the insulin producing cells (IPCs). Dilps trigger ecdysone biosynthesis in the prothoracic gland (PG) which is part of the larger ring gland (RG). Uptake of dietary nutrients also trigger production of enzyme shade in the fat body and other peripheral tissues. Ecdysone released from the PG is converted to 20E by the enzyme shade. 20E binds to EcR/Usp heterodimer to regulate ecdysone responsive genes in tissues. (B) Representation of different neurons involved in regulating ecdysone biosynthesis. The PTTH neurons and the serotonergic (SE0pg) neurons innervate the prothoracic gland and the IPCs innervate the corpora cadiaca (CC). The IPCs and the PTTH neurons express Allatostatin A receptor, and the Allatostatin A producing neurons innervate the IPCs and PTTH to regulate release of Dilps and PTTH respectively. CA, corpora allata; PM, pharyngeal muscles; PV, proventriculus. (C) A schematic of different signaling pathways in the PG that regulate ecdysone biosynthesis. Dietary cholesterol stored in the form of lipid droplets in autophagosomes provide the building blocks for ecdysone production. Dilps released from the IPCs activate PI3-kinase and dietary amino acids activate TOR pathway to promote ecdysone synthesis. PTTH released by the PTTH neurons activates the downstream Ras/Raf pathway to promote ecdysone synthesis. The bioamines, octopamine (released by cells of the PG) and serotonin (released by the SE0pg neurons) activate Octb3R and 5-HT7 to increase cAMP levels and increase ecdysone. Activin as well as Octopamine/Octb3R impinge on insulin signaling and PTTH driven Ras/Raf signaling to regulate ecdysone production [,].

Possible Drosophila melanogaster genes, matched automatically to the figure's text: rg, babo, InR, Tsc1, mTor, ca, pg, Ptth, Akt, foxo, ras, Raf, AstA, Octbeta3R, 5-HT7
Possible Homo sapiens genes, matched automatically to the figure's text: SMAD2, TSC1, TSC2
